# cubebol/beta-copaene/beta-cubebene/(+)-sativene synthase
KEGG ortholog K22058
Symbol: COP4
EC: 4.2.3.91, 4.2.3.127, 4.2.3.128, 4.2.3.129

Functional classification:
- KEGG Orthology (KO) > Not Included in Pathway or Brite > Unclassified: metabolism > Enzymes with EC numbers
- Enzymes > 4. Lyases > 4.2  Carbon-oxygen lyases > 4.2.3  Acting on phosphates > 4.2.3.91  cubebol synthase
- Enzymes > 4. Lyases > 4.2  Carbon-oxygen lyases > 4.2.3  Acting on phosphates > 4.2.3.127  beta-copaene synthase
- Enzymes > 4. Lyases > 4.2  Carbon-oxygen lyases > 4.2.3  Acting on phosphates > 4.2.3.128  beta-cubebene synthase
- Enzymes > 4. Lyases > 4.2  Carbon-oxygen lyases > 4.2.3  Acting on phosphates > 4.2.3.129  (+)-sativene synthase

References:
- Lopez-Gallego F et al. Selectivity of fungal sesquiterpene synthases: role of the active site's H-1 alpha loop in catalysis. Appl Environ Microbiol 76:7723-33 (2010) doi:10.1128/AEM.01811-10
